Glycolysis in Staphylococcus aureus

Class: Carbohydrate degradation

Sub-pathway: D-glyceraldehyde 3-phosphate from glycerone phosphate
Step 1 of 1: Triosephosphate isomerase, gene tpiA, UniProt P68823, EC 5.3.1.1
  D-glyceraldehyde 3-phosphate = dihydroxyacetone phosphate [RHEA:18585]
  Location: Cytoplasm
  Function: Involved in the gluconeogenesis. Catalyzes stereospecifically the conversion of dihydroxyacetone phosphate (DHAP) to D-glyceraldehyde-3-phosphate (G3P).
  Evidence for the pathway: by sequence model

Sub-pathway: pyruvate from D-glyceraldehyde 3-phosphate
Step 1 of 5: Glyceraldehyde-3-phosphate dehydrogenase, gene gapA, UniProt P0A038, EC 1.2.1.12
  D-glyceraldehyde 3-phosphate + phosphate + NAD(+) = (2R)-3-phospho-glyceroyl phosphate + NADH + H(+) [RHEA:10300]
  Location: Cytoplasm
  Evidence for the pathway: curator inference
Step 2 of 5: Phosphoglycerate kinase, gene pgk, UniProt P68820, EC 2.7.2.3
  (2R)-3-phosphoglycerate + ATP = (2R)-3-phospho-glyceroyl phosphate + ADP [RHEA:14801]
  Location: Cytoplasm
Step 4 of 5: Enolase, gene eno, UniProt O69174, EC 4.2.1.11
  (2R)-2-phosphoglycerate => phosphoenolpyruvate + H2O [RHEA:10164] PMID:26627653
  Cofactors: Mg(2+)
  Location: Cytoplasm. Secreted. Cell surface
  Evidence for the pathway: by sequence model
